Data on one enzyme class from the literature (BRENDA) (part 4 of 4)
Reaction: Cleaves -Ala-/-Ser- and -Ala-/-Ala- bonds in the scaffold protein

Thermal stability:
- activation energy below 25°C: 5340 cal/mol; Human betaherpesvirus 5 [Margosiak 1996]
- 28 °C (10 min 50% loss of activity of mutant enzyme A143Q/S225Y); Human betaherpesvirus 5 [Batra 2001]
- 29 °C (10 min 50% loss of activity of mutant enzyme A143Q/L229R); Human betaherpesvirus 5 [Batra 2001]
- 30 °C (10 min 50% loss of activity of mutant enzyme A143Q/D227N and A143Q/S225Y/L229R); Human betaherpesvirus 5 [Batra 2001]
- 35 °C (10 min, 50% loss of activity of mutant enzymes A143Q and A143Q/R232H); Human betaherpesvirus 5 [Batra 2001]
- 37 °C (24 h, 40% loss of activity); Human betaherpesvirus 5 [Burck 1994]
- 4 °C (gradual degradation, half-life 7 days); Human alphaherpesvirus 1 [McKercher 1997]
- 40 °C (dimeric enzyme is reversibly dissociated); Human betaherpesvirus 5 [Margosiak 1996]
- 50 °C (partial denaturation); Human betaherpesvirus 5 [Margosiak 1996]
- 52-55 °C (melting temperature of I-site mutant A143V); Human betaherpesvirus 5 [Snyder 1996]

Stability:
- dimers of the enzyme are stabilized in high-salt buffer. The Kd for the dimer decreases by 260fold, from 0.008 mM to 31 nM, going from the low-salt to the high-salt buffer; Human betaherpesvirus 5 [Khayat 2004]

Storage:
- -20°C or -80°C, 50% glycerol, 4 months, no loss of activity; Human betaherpesvirus 5 [Burck 1994]
- -20°C, 50 mM HEPES, 0.1 mM EDTA, 1 mM DTT, 100 mM NaCl, 50% glycerol, pH 7.5, protein concentration 0.12 mg/ml, stable 8 months or longer; Human betaherpesvirus 5 [Smith 1994]
- -70°C, 50 mM Tris-HCl, pH 8.0, 100 mM NaCl, 1 mM DTT, 1 mM EDTA, 20% glycerol, stable; Human betaherpesvirus 6 [Jupp 1998a]
- -80°C; Human alphaherpesvirus 1 [McKercher 1997]

Crystal structure:
- crystal structure at 2.0 A resolution; Human betaherpesvirus 5 [Tong 1996]
- crystal structure at 2.27 A resolution; Human betaherpesvirus 5 [Shieh 1996]
- crystal structure of HAS-2 with covalently bound diisopropyl fluorophosphate; Herpes simplex virus [Hoog 1997]
- crystal structure of HCMV protease in complex with the peptidomimetic inhibitor BILC 821 as protease model. Only the dimeric form of the protease is able to reorient the main-chain atoms of Arg165 along the reaction coordinate in order to stabilize more efficiently the oxyanion formed in the reaction pathway; Human betaherpesvirus 5 [Fernandes de Oliveira 2007]
- crystal structure of the catalytic domain at 2.5 A resolution; Human betaherpesvirus 5 [Chen 1996]
- hanging drop method, microseeding technique, each of six components in the final crystallization formula (16% polyethylene glycol 4000, 0.1 M MES pH 6.0, 0.4 M LiCl, 10% glycerol 5% tert-butanol and 5 mM Na2S2O3) plays a distinctive role and is indispensable. Free enzyme crystallizes at pH 6.0. Using 20-50 mM spermine in the crystallization buffer, crystals of two peptidomimetic inhibitor complexes with C821 are obtained at pH 7.5 and pH 8.0. Spermine is required for the inhibitor complexes to be crystallized at pH 8.0, possibly neutralizing net negative charges of the enzyme owing to its acidic pI of 5.5; Human betaherpesvirus 5 [Qian 2000]
- hanging drop vapour diffusion method, wild-type and mutant enzymes; Human betaherpesvirus 5 [Khayat 2001]
- hanging-drop vapor diffusion method, crystal structure of the wild-typelike mutant enzyme A143Q in complex with peptidomimetic inhibitors, crystal structure of peptidomimetic inhibitor in complex with the E31R mutant enzyme; Human betaherpesvirus 5 [Khayat 2003]
- in complex with inhibitors 3_4_21-97_3-cp2 and 3_4_21-97_3-cp3; Human betaherpesvirus 5, Human gammaherpesvirus 4, Human gammaherpesvirus 8 [Gable 2014]
- in complex with inhibitors {N-[2-benzyl-4-(1H-tetrazol-5-yl)phenyl]-6-(cyclohexylmethyl)pyridine-2-carboxamide and N-[2-benzyl-4-[(methylsulfonyl)carbamoyl]phenyl]-6-(cyclohexylmethyl)pyridine-2-carboxamide; Human alphaherpesvirus 2 [Gable 2014]
- sitting-drop vapour diffusion method, crystals of the S225Y mutant in complex with the peptidomimetic inhibitor BILC408; Human betaherpesvirus 5 [Batra 2001]
- structures of native monomeric, active dimeric, and diisopropyl fluorophosphate-inhibited dimeric protease, to respective resolutions of 2.05, 2.10 and 2.03 A. In the dimeric form, a functional oxyanion hole is formed by a loop of 10 aminoacid residues encompassing two consecutive arginine residues (Arg136 and Arg137). In the monomeric form, the top of the loop is shifted by approximately 11 A, resulting in a complete disruption of the oxyanion hole and loss of activity. The dimerization-induced allosteric changes are basis for the concentration-dependent activation of the protease; Suid alphaherpesvirus 1 [Zuehlsdorf 2015]

Cloning:
- coexpression of HCMV protease with N-(5'-phosphoribosyl)anthranilate isomerase substrate in Saccharomyces cerevisiae RLY07 strain. HCMV protease expressed from the full-length GAL1 promoter, subcloned on a GAL1 vector series, with discrete protein production levels of 71%, 46%, and 16% compared to the original 100% promoter; Human betaherpesvirus 5 [Cottier 2006]
- expressed in Escherichia coli; Human betaherpesvirus 6, Human betaherpesvirus 5 [Jupp 1998a, Chen 1996, Tomasselli 1996, Burck 1994, Smith 1994, Tigue 1996]
- expressed in Sf9 cells; Human alphaherpesvirus 3 [McMillan 1997]
- expression in Escherichia coli; Human alphaherpesvirus 1 [Darke 1994]
- expression in Sf9 cells; Human alphaherpesvirus 1 [McKercher 1997]
- into the NdeI and HindIII sites of pET-17b vector and expressed in Escherichia coli BL21(DE3)pLysS; Human betaherpesvirus 5 [Brignole 2007]
- mutant enzymes expressed in Escherichia coli; Human betaherpesvirus 5 [Batra 2001]
- separate cloning of the two chains An and Ac, expression in Sf9 cells; Human betaherpesvirus 5 [Hall 1997]

Purification:
- partially purified by immobilized metal affinity chromatography; Human betaherpesvirus 5 [Brignole 2007]
- using affinity chromatography purified; Cytomegalovirus [Fernandes 2011]
- wild-type and mutant forms; Human betaherpesvirus 5 [Tomasselli 1996]

Application:
- conformational changes of the dimer upon covalent binding reproduced by molecular dynamics simulations of the noncovalent complex model, demonstrating that the HCMV protease operates by an induced-fit mechanism. Catalytic activity of the dimer is a result of more favorable interactions between the oxyanion in the covalently bound state and the backbone nitrogen of Arg165; Human betaherpesvirus 5 [Fernandes de Oliveira 2007]
- analysis (cell growth selection system in the yeast Saccharomyces cerevisiae that can detect and characterize HCMV protease activity and is applicable to screen for HCMV protease inhibitors in a high-throughput format); Human betaherpesvirus 5 [Cottier 2006]
- medicine (targeting prodrugs for activation by a specific protease encoded by the infectious HCMV pathogen may be achievable. Dipeptide prodrug of ganciclovir, acetyl-L-Gln-L-Ala-ganciclover, is a potential selective prodrug candidate); Human betaherpesvirus 5 [Sabit 2013]

Organism:
- simian cytomegalovirus; Human betaherpesvirus 5 [Kan 1998, McCartney 2005]

Enzyme: EC 3.4.21.97: assemblin.
Names used:
- Assemblin; Tetrahymena thermophila, Paramecium tetraurelia, Phaeodactylum tricornutum, Phytophthora infestans, Thalassiosira pseudonana, Phytophthora sojae, Phytophthora nicotianae, Perkinsus marinus, Phytophthora ramorum, Cytomegalovirus [Harper 2009, Fernandes 2011]
- capsid scaffolding protein; Suid alphaherpesvirus 1 [Zuehlsdorf 2015]
- cytomegalovirus protease simian cytomegalovirus pUL80a precursor of assemblin simian cytomegalovirus [McCartney 2005]
- cytomegalovius maturational protease; Human betaherpesvirus 5 [Loveland 2005]
- HCMV protease; Human betaherpesvirus 5 [Cottier 2006, Fernandes de Oliveira 2007, Sabit 2013]
- HSV-1 protease; Herpes simplex virus [Yang 2012]
- human cytomegalovirus maturational protease; Human betaherpesvirus 5 [Brignole 2007]
- human cytomegalovirus protease; Human betaherpesvirus 5 [Khayat 2003, geitmann 2004, Cottier 2006, Fernandes de Oliveira 2007]
- maturation proteinase; Human betaherpesvirus 5 [Chan 2002]
- SFA; Tetrahymena thermophila, Paramecium tetraurelia, Phaeodactylum tricornutum, Phytophthora infestans, Thalassiosira pseudonana, Phytophthora sojae, Phytophthora nicotianae, Perkinsus marinus, Phytophthora ramorum [Harper 2009]

References:
[Kan 1998] Kan, C.C. Cytomegalovirus assemblin (1998), Handbook of proteolytic enzymes (Barrett, A. J. , Rawlings, N. D. , Woessner, J. F. , eds. ) Academic Press, , 468-470.
[Jupp 1998a] Jupp, R.; Mills, J.; Tigue, N.J.; Kay, J. Human herpesvirus type 6 assemblin (1998), Handbook of proteolytic enzymes (Barrett, A. J. , Rawlings, N. D. , Woessner, J. F. , eds. ) Academic Press, , 472-474.
[Chen 1996] Chen, P.; Tsuge, H.; Almassy, R.J.; Gribskov, C.L.; Katoh, S.; Vanderpool, D.L.; Margosiak, S.A.; Pinko, C.; Matthews, D.A.; Kan, C.C. Structure of the human cytomegalovirus protease catalytic domain reveals a novel serine protease fold and catalytic triad (1996), Cell, 86, 835-843.
[Tomasselli 1996] Tomasselli, A.G.; Paddock, D.J.; Curry, K.A.; Garlick, R.L.; Leone, J.W.; Lull, J.M.; Mutchler, V.T.; Baker, C.A.; Cavey, G.S.; Methews, W.R.; Shelly, J.A.; Finzel, B.C.; Baldwin, E.T.; Wells, P.A.; Tomich, C.S.C. Recombinant human cytomegalovirus protease with a C-terminal (His)6 extension: purification, autocatalytic release of the mature enzyme, and biochemical characterization (1996), Protein Expr. Purif., 14, 343-352.
[McKercher 1997] McKercher, G.; Bonneau, P.R.; Lagace, L.; Thibeault, D.; Massaiol, M.J.; Krogsrud, R.; Lawetz, C.; McDonald, P.C.; Cordingley, M.G. Improved purification protocol of the HSV-1 protease catalytic domain, using immunoaffinity (1997), Biochem. Cell Biol., 75, 795-801.
[Hall 1997] Hall, M.R.T.; Gibson, W. Independently cloned halves of cytomegalovirus assemblin An and Ac can restore proteolytic activity to assemblin mutants by intermolecular complementation (1997), J. Virol., 71, 956-964.
[Hoog 1997] Hoog, S.S.; Smith, W.W.; Qiu, X.; Janson, C.A.; Hellmig, B.; McQuerney, M.S.; OæDonnell, K.; OæShannessy, D.; DiLella, A.G.; Abdel-Meguid, S.S. Active site cavity of herpesvirus protease revealed by the crystal structure of Herpes simplex virus protease/inhibitor complex (1997), Biochemistry, 36, 14023-14029.
[Margosiak 1996] Margosiak, S.A.; Vanderpool, D.L.; Sisson, W.; Pinko, C.; Kan, C.C. Dimerization of the human cytomegaolvirus protease: kinetic and biochemical characterization of the catalytic homodimer (1996), Biochemistry, 35, 5300-5307.
[Shieh 1996] Shieh, H.S.; Kurumbail, R.G.; Stevens, A.M.; Stegeman, R.A.; Sturman, E.J.; Pak, J.Y.; Wittwer, A.J.; Palmier, M.O.; Wiegand, R.C.; Holwerda, B.C.; Stallings, W.C. Three-dimensional structure of human cytomegalovirus protease (1996), Nature, 383, 279-282.
[Tong 1996] Tong, L.; Qian, C.; Massariol, M.J.; Bonneau, P.R.; Cordingley, M.G.; Lagace, L. A new serine-protease fold revealed by the crystal strucutre of human cytomegalovirus protease (1996), Nature, 383, 272-275.
[Snyder 1996] Snyder, S.W.; Edalji, R.P.; Lindh, F.G.; Walter, K.A.; Solomon, L.; Pratt, S.; Steffy, K.; Holzman, T.F. Initial characterization of autoprocessing and active-center mutants of CMV proteinase (1996), J. Protein Chem., 15, 763-774.
[Darke 1994] Darke, P.L.; Chen, E.; Hall, D.L.; Sardanna, M.K.; Veloski, C.A.; LaFemina, R.L.; Shafer, J.A.; Kuo, L.C. Purification of active Herpes simplex virus-1 protease expressed in Escherichia coli (1994), J. Biol. Chem., 269, 18708-18711.
[Burck 1994] Burck, P.J.; Berg, D.H.; Luk, T.P.; Sassmannshausen, L.M.; Wakulchik, M.; Smith, D.P.; Hsiung, H.M.; Becker, G.W.; Gibson, W.; Villarreal, E.C. Human cytomegalovirus maturational proteinase: expression in Escherichia coli, purification, and enzymatic characterization by using peptide substrate mimics of natural cleavage sites (1994), J. Virol., 68, 2937-2946.
[Smith 1994] Smith, M.C.; Giordano, J.; Cook, J.A.; Wakulchik, M.; Villarreal, E.C.; Becker, G.W.; Bemis, K.; Labus, J.; Manetta, J.S. Purification and kinetic characterization of human cytomegalovirus assemblin (1994), Methods Enzymol., 244, 417-423.
[Tigue 1996] Tigue, N.; Matharu, P.J.; Roberts, N.A.; Mills, J.S.; Kay, J.; Rupp, R. Cloning, expression, and characterization of the proteinase from human herpesvirus 6 (1996), J. Virol., 70, 4136-4141.
[McMillan 1997] McMillan, D.J.; Kay, J.; Mills, J.S. Characterization ot the proteinase specified by vircella-zoster virus gene 33 (1997), J. Gen. Virol., 78, 2153-2157.
[Qian 2000] Qian, C.; Lagace, L.; Massariol, M.J.; Chabot, C.; Yoakim, C.; Deziel, R.; Tong, L. A rational approach towards successful crystallization and crystal treatment of human cytomegalovirus protease and its inhibitor complex (2000), Acta Crystallogr. Sect. D, 56, 175-180.
[Khayat 2001] Khayat, R.; Batra, R.; Massariol, M.J.; Lagace, L.; Tong, L. Investigating the role of histidine 157 in the catalytic activity of human cytomegalovirus protease (2001), Biochemistry, 40, 6344-6351.
[Khayat 2003] Khayat, R.; Batra, R.; Qian, C.; Halmos, T.; Bailey, M.; Tong, L. Structural and biochemical studies of inhibitor binding to human cytomegalovirus protease (2003), Biochemistry, 42, 885-891.
[Khayat 2004] Khayat, R.; Batra, R.; Bebernitz, G.A.; Olson, M.W.; Tong, L. Characterization of the monomer-dimer equilibrium of human cytomegalovirus protease by kinetic methods (2004), Biochemistry, 43, 316-322.
[Chan 2002] Chan, C.K.; Brignole, E.J.; Gibson, W. Cytomegalovirus assemblin (pUL80a): cleavage at internal site not essential for virus growth; proteinase absent from virions (2002), J. Virol., 76, 8667-8674.
[Batra 2001] Batra, R.; Khayat, R.; Tong, L. Molecular mechanism for dimerization to regulate the catalytic activity of human cytomegalovirus protease (2001), Nat. Struct. Biol., 8, 810-817.
[geitmann 2004] geitmann, M.; Danielson, E.H. Studies of substrate-induced conformational changes in human cytomegalovirus protease using optical biosensor technology (2004), Anal. Biochem., 332, 203-214.
[McCartney 2005] McCartney, S.A.; Brignole, E.J.; Kolegraff, K.N.; Loveland, A.N.; Ussin, L.M.; Gibson, W. Chemical rescue of I-site cleavage in living cells and in vitro discriminates between the cytomegalovirus protease, assemblin, and its precursor, pUL80a (2005), J. Biol. Chem., 280, 33206-33212.
[Loveland 2005] Loveland, A.N.; Chan, C.K.; Brignole, E.J.; Gibson, W. Cleavage of human cytomegalovirus protease pUL80a at internal and cryptic sites is not essential but enhances infectivity (2005), J. Virol., 79, 12961-12968.
[Cottier 2006] Cottier, V.; Barberis, A.; Luethi, U. Novel yeast cell-based assay to screen for inhibitors of human cytomegalovirus protease in a high-throughput format (2006), Antimicrob. Agents Chemother., 50, 565-571.
[Fernandes de Oliveira 2007] Fernandes de Oliveira, C.A.; Werneck Guimaraes, C.R.; Barreiro, G.; Bicca de Alencastro, R. Human cytomegalovirus protease: Why is the dimer required for catalytic activity? (2007), J. Chem. Theory Comput., 3, 278-288.
[Brignole 2007] Brignole, E.J.; Gibson, W. Enzymatic activities of human cytomegalovirus maturational protease assemblin and its precursor (pPR, pUL80a) are comparable: [corrected] maximal activity of pPR requires self-interaction through its scaffolding domain (2007), J. Virol., 81, 4091-4103.
[Harper 2009] Harper, J.D.; Thuet, J.; Lechtreck, K.F.; Hardham, A.R. Proteins related to green algal striated fiber assemblin are present in stramenopiles and alveolates (2009), Protoplasma, 236, 97-101.
[Fernandes 2011] Fernandes, S.; Brignole, E.; Taori, K.; Gibson, W. Cytomegalovirus capsid protease: Biological substrates are cleaved more efficiently by full-length enzyme (pUL80a) than by the catalytic domain (Assemblin) (2011), J. Virol., 85, 3526-3534.
[Gable 2014] Gable, J.; Lee, G.; Jaishankar, P.; Hearn, B.; Waddling, C.; Renslo, A.; Craik, C. Broad-spectrum allosteric inhibition of herpesvirus proteases (2014), Biochemistry, 53, 4648-4660.
[Sabit 2013] Sabit, H.; Dahan, A.; Sun, J.; Provoda, C.J.; Lee, K.D.; Hilfinger, J.H.; Amidon, G.L. Cytomegalovirus protease targeted prodrug development (2013), Mol. Pharm., 10, 1417-1424.
[Yang 2012] Yang, K.; Wills, E.G.; Baines, J.D. Release of the herpes simplex virus 1 protease by self cleavage is required for proper conformation of the portal vertex (2012), Virology, 429, 63-73.
[Zuehlsdorf 2015] Zuehlsdorf, M.; Werten, S.; Klupp, B.G.; Palm, G.J.; Mettenleiter, T.C.; Hinrichs, W. Dimerization-induced allosteric changes of the oxyanion-hole loop activate the pseudorabies virus assemblin pUL26N, a herpesvirus serine protease (2015), PLoS Pathog., 11, e1005045 .